Mepivacaine hydrochloride (JP19/USP)
KEGG drug D00738
Also called: Carbocaine (TN); Polocaine (TN); Scandonest plain (TN)

## Properties
  Formula: C15H22N2O. HCl
  Exact mass: 282.1499
  Mol weight: 282.81

## Efficacy
  Anesthetic (local)

## Targets
  SCN1A
  SCN2A
  SCN3A
  SCN4A
  SCN5A
  SCN8A
  SCN9A
  SCN10A
  SCN11A

## Pathways of the targets
  Dopaminergic synapse (hsa04728)

## Class
  Neuropsychiatric agent
  DG02030  Anesthetics
  DG01675  Local anesthetic
  DG01673  Amide type local anesthetic

## Products
  CARBOCAINE (Septodont), MEPIVACAINE (Benco Dental), MEPIVACAINE (Darby Dental Supply), MEPIVACAINE (NDC), MEPIVACAINE (Novocol Pharmaceutical of Canada), MEPIVACAINE (Patterson Dental Supply), MEPIVACAINE HYDROCHLORIDE (Fresenius Kabi USA), MEPIVACAINE HYDROCHLORIDE (Henry Schein), MEPIVACAINE HYDROCHLORIDE (Safco Dental Supply), POLOCAINE (Dentsply Pharmaceutical), POLOCAINE (MEPIVACAINE HCL) (HF Acquisition Co LLC), POLOCAINE (MEPIVACAINE HCL) (HF Acquisition Co LLC), POLOCAINE (Novocol Pharmaceutical of Canada), POLOCAINE(R) -MPF (MEPIVACAINE HCI) (HF Acquisition Co LLC), SCANDONEST 3% PLAIN (Septodont)

## Classification
  Anatomical Therapeutic Chemical (ATC) classification > N NERVOUS SYSTEM > N01 ANESTHETICS > N01B ANESTHETICS, LOCAL > N01BB Amides > N01BB03 Mepivacaine
  Therapeutic category of drugs in Japan > 1  Agents affecting nervous system and sensory organs > 12  Agents affecting peripheral nervous system > 121  Local anesthetics > 1214  Xylidines
  Therapeutic category of drugs in Japan > 2  Agents affecting individual organs > 27  Dental preparations > 271  Local anesthetics > 2710  Local anesthetics
  Drug groups > Neuropsychiatric agent > DG02030  Anesthetics > DG01675  Local anesthetic > DG01673  Amide type local anesthetic > DG00802  Mepivacaine
  Target-based classification of drugs > Ion channels > Voltage-gated ion channels > Sodium channels > SCN1A
  Target-based classification of drugs > Ion channels > Voltage-gated ion channels > Sodium channels > SCN2A
  Target-based classification of drugs > Ion channels > Voltage-gated ion channels > Sodium channels > SCN3A
  Target-based classification of drugs > Ion channels > Voltage-gated ion channels > Sodium channels > SCN4A
  Target-based classification of drugs > Ion channels > Voltage-gated ion channels > Sodium channels > SCN5A
  Target-based classification of drugs > Ion channels > Voltage-gated ion channels > Sodium channels > SCN8A
  Target-based classification of drugs > Ion channels > Voltage-gated ion channels > Sodium channels > SCN9A
  Target-based classification of drugs > Ion channels > Voltage-gated ion channels > Sodium channels > SCN10A
  Target-based classification of drugs > Ion channels > Voltage-gated ion channels > Sodium channels > SCN11A
  Drugs listed in the Japanese Pharmacopoeia > Chemicals

## Comment
  Therapeutic category: 1214 2710
  ATC code: N01BB03
  Chemical structure group: DG00802
  Product (DG00802): D00738<JP/US>

## Cross-references
  CAS: 1722-62-9
  PubChem: 7847803
  ChEBI: 6760
  LigandBox: D00738
  J-GLOBAL: J414.793F
